Organism: Rubrobacter xylanophilus (strain DSM 9941 / JCM 11954 / NBRC 16129 / PRD-1)

Sub-pathway: L-leucine from 3-methyl-2-oxobutanoate
Step 2 of 4: 3-isopropylmalate dehydratase large subunit 1, gene leuC1 (Rxyl_0278), UniProt Q1AZC4, EC 4.2.1.33
  (2R,3S)-3-isopropylmalate = (2S)-2-isopropylmalate [RHEA:32287]
  Cofactors: [4Fe-4S] cluster
  Evidence for the pathway: by sequence model
Step 2 of 4: 3-isopropylmalate dehydratase large subunit 2, gene leuC2 (Rxyl_1693), UniProt Q1AVC5, EC 4.2.1.33
  (2R,3S)-3-isopropylmalate = (2S)-2-isopropylmalate [RHEA:32287]
  Cofactors: [4Fe-4S] cluster
  Function: Catalyzes the isomerization between 2-isopropylmalate and 3-isopropylmalate, via the formation of 2-isopropylmaleate.
  Evidence for the pathway: by sequence model
Step 2 of 4: 3-isopropylmalate dehydratase small subunit, gene leuD (Rxyl_0279), UniProt Q1AZC3, EC 4.2.1.33
  (2R,3S)-3-isopropylmalate = (2S)-2-isopropylmalate [RHEA:32287]
  Function: Catalyzes the isomerization between 2-isopropylmalate and 3-isopropylmalate, via the formation of 2-isopropylmaleate.
  Evidence for the pathway: by sequence model

Pathway: L-leucine biosynthesis (amino-acid biosynthesis) in Rubrobacter xylanophilus (strain DSM 9941 / JCM 11954 / NBRC 16129 / PRD-1).
